RPL12: pathway-derived functional interactions
Reactome functional interaction network. Organism: Homo sapiens.

RPL12 acts on [catalysis, same complex, shared input] EEF1A1.
RPL12 acts on [catalysis] EIF2S1, EIF2S2, EIF2S3.
RPL12 acts on and is acted on by [catalysis, same complex, shared input] FAU, RPL10, RPL10A, RPL11, RPL13, RPL13A, RPL14, RPL15, RPL17, RPL18, RPL18A, RPL19, RPL21, RPL22, RPL23, RPL23A, RPL24, RPL26, RPL27, RPL27A, RPL28, RPL29, RPL3, RPL30, RPL31, RPL32, RPL34, RPL35, RPL35A, RPL36, RPL36A, RPL37, RPL37A, RPL38, RPL39, RPL4, RPL41, RPL5, RPL6, RPL7, RPL7A, RPL8, RPL9, RPLP0, RPLP1, RPLP2, RPS10, RPS11, RPS12, RPS13, RPS14, RPS15, RPS15A, RPS16, RPS17, RPS18, RPS19, RPS2, RPS20, RPS21, RPS23, RPS24, RPS25, RPS26, RPS27, RPS27A, RPS28, RPS29, RPS3, RPS3A, RPS4X, RPS4Y1, RPS5, RPS6, RPS7, RPS8, RPS9, RPSA, UBA52.
RPL12 is acted on by [activation] DNAJC3, GRSF1.
RPL12 is acted on by [catalysis, same complex, shared input] SECISBP2.
RPL12 is acted on by [catalysis] SEC11A, SEC11C, SPCS1, SPCS2, SPCS3.
RPL12 is functionally linked, without direction, to [same complex, shared input] CASC3, DDOST, EEFSEC, EIF4A3, EIF4G1, EIF5B, ETF1, GSPT1, GSPT2, IMPACT, MAGOH, MAGOHB, NCBP1, NCBP2, PABPC1, PPP2CA, PPP2R1A, PPP2R2A, RBM8A, RNPS1, RPN1, RPN2, SEC61B, SEC61G, SMG1, SMG5, SMG6, SMG7, SMG8, SMG9, SRP14, SRP19, SRP54, SRP68, SRP72, SRP9, SRPRA, SRPRB, SSR1, SSR2, SSR3, SSR4, TRAM1, UPF1, UPF2, UPF3A, UPF3B.
RPL12 is functionally linked, without direction, to [same complex] EIF2AK4, GCN1.
RPL12 is functionally linked, without direction, to [shared input] DCP1A, EEF2, EIF1AX, PNRC2.